Reaction: spheroidene (MNXM2433) + Acceptor (MNXM8975) + 2 H2O (WATER) = a reduced two electron carrier (MNXM36) + O2 (MNXM735438) + methoxyneurosporene (MNXM740017)
Not balanced or not checked.
Compounds:
- spheroidene (MNXM2433; chebi:35330), C41H60O, charge 0, SMILES COC(C)(C)C/C=C/C(C)=C/C=C/C(C)=C/C=C/C(C)=C/C=C/C=C(C)/C=C/C=C(\C)CC/C=C(\C)CCC=C(C)C
- Acceptor (MNXM8975; keggC:C00028)
- H2O (WATER; mnx:WATER), H2O, charge 0, SMILES [H]O[H]
- a reduced two electron carrier (MNXM36; metacycM:Donor-H2), H4*, charge 0, SMILES [H][*]([H])([H])[H]
- O2 (MNXM735438; chebi:15379), O2, charge 0, SMILES O=O
- methoxyneurosporene (MNXM740017; metacycM:CPD-11469), C41H62O, charge 0, SMILES COC(C)(C)CCC/C(C)=C/CC/C(C)=C/C=C/C(C)=C/C=C/C=C(C)/C=C/C=C(C)/C=C/C=C(\C)CCC=C(C)C

The same reaction in each source database:
- MetaCyc: methoxyneurosporene + dioxygen + a reduced two electron carrier => spheroidene + 2 H2O + an oxidized electron carrier
- ModelSEED: O2 + Methoxyneurosporene + Donor-H2 = 2 H2O + Spheroidene + Acceptor

Names: methoxyneurosporene 3,4-desaturase; RXN-10667.c
EC numbers: 1.14.99.-; 1.14.99.M7
Source identifiers: MetaCyc RXN-10667, ModelSEED rxn21021
MetaNetX MNXR116447
